# Rv0221 (Putative diacyglycerol O-acyltransferase Rv0221, P9WKB7), Mycobacterium tuberculosis H37Rv

Lipid metabolism enzyme curated in SwissLipids (SLP:000001175). Curated reactions: 1.

1. di-(9Z)-octadecenoylglycerol + (9Z)-octadecenoyl-CoA => CoA + 1,2,3-tri-(9Z-octadecenoyl)-sn-glycerol (RHEA:45781)